EDN2: innate immunity interactions
Curated in InnateDB. Organism: Homo sapiens.

CMA1 hydrolyzes EDN2 (protein cleavage; CMA1 as enzyme, EDN2 as enzyme). protease assay, PMID 9257865